Left side:
- mogroside V: CHEBI:229959; formula C60H102O29, charge 0; SMILES C[C@H](CC[C@@H](O[C@@H]1O[C@H](CO[C@@H]2O[C@H](CO)[C@@H](O)[C@H](O)[C@H]2O)[C@@H](O)[C@H](O)[C@H]1O[C@@H]1O[C@H](CO)[C@@H](O)[C@H](O)[C@H]1O)C(C)(C)O)[C@H]1CC[C@@]2(C)[C@@H]3CC=C4[C@@H](CC[C@H](O[C@@H]5O[C@H](CO[C@@H]6O[C@H](CO)[C@@H](O)[C@H](O)[C@H]6O)[C@@H](O)[C@H](O)[C@H]5O)C4(C)C)[C@]3(C)[C@H](O)C[C@]12C
- UDP-alpha-D-glucose [UDP-α-D-glucose(2−)]: CHEBI:58885; formula C15H22N2O17P2, charge -2; SMILES O=c1ccn([C@@H]2O[C@H](COP(=O)([O-])OP(=O)([O-])O[C@H]3O[C@H](CO)[C@@H](O)[C@H](O)[C@H]3O)[C@@H](O)[C@H]2O)c(=O)[nH]1
Right side:
- mogroside VI: CHEBI:232052; formula C66H112O34, charge 0; SMILES C[C@H](CC[C@@H](O[C@@H]1O[C@H](CO[C@@H]2O[C@H](CO)[C@@H](O)[C@H](O)[C@H]2O)[C@@H](O)[C@H](O)[C@H]1O[C@@H]1O[C@H](CO)[C@@H](O)[C@H](O)[C@H]1O)C(C)(C)O)[C@H]1CC[C@@]2(C)[C@@H]3CC=C4[C@@H](CC[C@H](O[C@@H]5O[C@H](CO[C@@H]6O[C@H](CO)[C@@H](O)[C@H](O)[C@H]6O)[C@@H](O)[C@H](O)[C@H]5O[C@@H]5O[C@H](CO)[C@@H](O)[C@H](O)[C@H]5O)C4(C)C)[C@]3(C)[C@H](O)C[C@]12C
- UDP [UDP(3−)]: CHEBI:58223; formula C9H11N2O12P2, charge -3; SMILES O=c1ccn([C@@H]2O[C@H](COP(=O)([O-])OP(=O)([O-])[O-])[C@@H](O)[C@H]2O)c(=O)[nH]1
- H(+) [hydron]: CHEBI:15378; formula H, charge 1; SMILES [H+]
Reaction SMILES (left to right): [H][C@@]12CC=C3C(C)(C)[C@@H](O[C@@H]4O[C@H](CO[C@@H]5O[C@H](CO)[C@@H](O)[C@H](O)[C@H]5O)[C@@H](O)[C@H](O)[C@H]4O)CC[C@@]3([H])[C@]1(C)[C@H](O)C[C@@]1(C)[C@@]2(C)CC[C@]1([H])[C@H](C)CC[C@@H](O[C@@H]1O[C@H](CO[C@@H]2O[C@H](CO)[C@@H](O)[C@H](O)[C@H]2O)[C@@H](O)[C@H](O)[C@H]1O[C@@H]1O[C@H](CO)[C@@H](O)[C@H](O)[C@H]1O)C(C)(C)O.O=C1C=CN([C@@H]2O[C@H](COP(=O)([O-])OP(=O)([O-])O[C@H]3O[C@H](CO)[C@@H](O)[C@H](O)[C@H]3O)[C@@H](O)[C@H]2O)C(=O)N1>>[H][C@@]12CC=C3C(C)(C)[C@@H](O[C@@H]4O[C@H](CO[C@@H]5O[C@H](CO)[C@@H](O)[C@H](O)[C@H]5O)[C@@H](O)[C@H](O)[C@H]4O[C@@H]4O[C@H](CO)[C@@H](O)[C@H](O)[C@H]4O)CC[C@@]3([H])[C@]1(C)[C@H](O)C[C@@]1(C)[C@@]2(C)CC[C@]1([H])[C@H](C)CC[C@@H](O[C@@H]1O[C@H](CO[C@@H]2O[C@H](CO)[C@@H](O)[C@H](O)[C@H]2O)[C@@H](O)[C@H](O)[C@H]1O[C@@H]1O[C@H](CO)[C@@H](O)[C@H](O)[C@H]1O)C(C)(C)O.O=C1C=CN([C@@H]2O[C@H](COP(=O)([O-])OP(=O)([O-])[O-])[C@@H](O)[C@H]2O)C(=O)N1.[H+]
Status: approved, chemically balanced.

Enzymes curated in Swiss-Prot (1 proteins, 1 organisms):
- Siraitia grosvenorii (Monk's fruit) (Momordica grosvenorii): UGT94-289-3, Mogroside IIIx synthase (P0DO67; physiological direction left-to-right; experimental; PMID:37375251)

Literature: PMID:27821754

These participants make up RHEA:81943: mogroside V + UDP-alpha-D-glucose = mogroside VI + UDP + H(+)
